YAP/TAZ as therapeutic targets in multiple mechanisms
Multifaceted regulation and functions of YAP/TAZ in tumors. Huirong Liu, et al. Oncol Rep. 2018 Jul;40(1):16-28. PMC6059739, F6

YAP/TAZ as therapeutic targets in multiple mechanisms. (A) Tumor cell metabolism is inhibited by various molecules, including 2-DG, AICAR, metformin and AMOTL1. (B) Various molecules and medicines, including AMOTL2, CDK inhibitors, PTPN14, curcumin, dasatinib, statins, pazopanib and verteporfin, serve as inhibitors of YAP/TAZ in the Hippo pathway and are conducive to cancer treatment. However, tankyrase inhibitors and dasatinib can inhibit the proliferation of tumor cells in the Wnt pathway. There are also inhibitors that can reduce tumor cell proliferation by inhibiting GPCRs. (C) Various molecules and technologies, including cytochalasin D, vlebbistatin, okadiac acid, TESK1, miRNA-141 and shRNAs, can reduce treatment resistance and promote tumor cell sensitivity to oncotherapy. (D) miRNA-338-3p and miR-9-3p can target TAZ in HCC treatment. Other miRNAs, including miR-375, miR-129-5p, miR-506 and miR-361, can target YAP and serve as tumor suppressors. 2-DG, 2-deoxy-D-glucose; AICAR, 5-aminoimidazole-4-carboxamide ribonucleotide; AMOTL1, angiomotin like 1; GPCRs, G-protein-coupled receptors; HCC, hepatocellular carcinoma. ↓, activation; ⊥, inhibition.

Candidate Homo sapiens genes, from OCR of the figure and alias matching: ATIC, WNT1, WNT2, WNT2B, WNT3, WNT3A, WNT4, WNT6, WNT7A, WNT7B, WNT8A, WNT8B, WNT9A, WNT9B, WNT10A, WNT10B, WNT11, WNT16, WNT5A, WNT5B, AMOTL2, PRKAA1, PRKAA2, PRKAB1, PRKAB2, PRKAG1, PRKAG2, PRKAG3, YAP1, TAFAZZIN, WWTR1, FZD4, NMUR1, LPAR3, LGR6, MRGPRX3, MRGPRX4, GPR151, OXER1, GPRC6A, MRGPRX1, VN1R17P, GPR166P, GRM1, GRM2, GRM3, GRM4, GRM5, GRM6, GRM7, GRM8, CASR, GABBR1, GABBR2, GPR156, GPR158, GPR179, GPRC5A, GPRC5B, GPRC5C, GPRC5D, CDKL1, CDKL2, CDKL3, CDKL4, CDKL5, CDK3, CDK4, CDK5, CDK6, CDK7, CDK8, CDK9, CDK10, CDK11A, CDK11B, CDK12, CDK13, CDK14, CDK15, CDK16, CDK17, CDK18, CDK19, CDK20, CDK1, CDK2, PTPN14, MIR506, MIR361, MIR375, MIR141
